salinosporamide A biosynthesis

Organisms with evidence: Salinispora tropica, Arabidopsis thaliana, Escherichia coli str. K-12 substr. MG1655, Bacillus subtilis
Source: MetaCyc
The source copy stores no step order; order and directions below are inferred from shared metabolites.

Reaction steps:
1. S-adenosyl-L-methionine + chloride <=> 5'-chloro-5'-deoxyadenosine + L-methionine (EC 2.5.1.94; RXN-11714)
   enzyme: 5'-chloro-5'-deoxyadenosine synthase [Salinispora tropica], encoded by salL (B0L7F5)
2. 5'-chloro-5'-deoxyadenosine + phosphate <=> adenine + 5-chloro-5-deoxyribose 1-phosphate (EC 2.4.2.1; RXN-11715)
   enzyme: chloro-purine nucleoside phosphorylase [Salinispora tropica], encoded by salT (B0L7E7)
3. 5-chloro-5-deoxyribose 1-phosphate + H2O => 5-chloro-5-deoxy-D-ribose + phosphate (EC 3.1.3.-; RXN-11716)
   enzyme: 5-chloro-5-deoxyribose 1 phosphate phosphatase [Salinispora tropica], encoded by salN (B0L7F3)
4. 5-chloro-5-deoxy-D-ribose + NAD+ => 5-chloro-5-deoxy-D-ribono-γ-lactone + NADH + H+ (RXN-11712)
   enzyme: 5-chloro-5-deoxy-D-ribose 1-dehydrogenase [Salinispora tropica], encoded by salM (B0L7F4); cofactors: Mg2+
5. 5-chloro-5-deoxy-D-ribono-γ-lactone + H2O => H+ + 5-chloro-5-deoxy-D-ribonate (RXN-11713; spontaneous)
6. 5-chloro-5-deoxy-D-ribonate => 5-chloro-4-hydroxy-2-oxopentanoate + H2O (EC 4.2.1.-; RXN-11717)
   enzyme: 5-chloro-5-deoxy-D-ribonate dehydratase [Salinispora tropica], encoded by salH (B0L7G4)
7. 5-chloro-4-hydroxy-2-oxopentanoate + coenzyme A + 2 oxidized ferredoxin [iron-sulfur] cluster => 4-chloro-3-hydroxybutyryl-CoA + CO2 + 2 reduced ferredoxin [iron-sulfur] cluster + H+ (EC 4.1.1.-; RXN-11718)
   enzyme: 5-chloro-4-hydroxy-2-oxopentanoate decarboxylase [Salinispora tropica], encoded by salQ (B0L7F0)
8. 4-chloro-3-hydroxybutyryl-CoA => 4-chloro-crotonyl-CoA + H2O (EC 4.2.1.-; RXN-11719)
   enzyme: 4-chloro-3-hydroxybutyryl-CoA dehydratase [Salinispora tropica], encoded by salS (B0L7E8)
9. 4-chloro-crotonyl-CoA + CO2 + NADH => chloroethylmalonyl-CoA + NAD+ (EC 1.1.1.-; RXN-11720)
   enzyme: chloroethylmalonyl-CoA decarboxylase [Salinispora tropica], encoded by salG (B0L7G3)
10. chorismate <=> prephenate (EC 5.4.99.5; CHORISMATEMUT-RXN)
   enzyme: chorismate mutase [Arabidopsis thaliana], encoded by AtCM2 (At5g10870); located in cytosol
   enzyme: chorismate mutase [Salinispora tropica], encoded by Strop_3818 (A4XBF0)
   enzyme: chorismate mutase, gene not recorded (protein AroH); inhibited by prephenate
   enzyme: chorismate mutase [Escherichia coli], encoded by tyrA (b2600); inhibited by L-tyrosine, prephenate; located in cytosol
   enzyme: chorismate mutase [Arabidopsis thaliana], encoded by AtCM1 (At3g29200); activated by L-tryptophan (allosteric); inhibited by L-phenylalanine (allosteric), L-tyrosine (allosteric); located in chloroplast
   enzyme: chorismate mutase [Arabidopsis thaliana], encoded by CM3 (At1g69370); activated by L-tryptophan (allosteric); inhibited by L-tyrosine (allosteric), L-phenylalanine (allosteric); located in chloroplast
   enzyme: chorismate mutase [Escherichia coli], encoded by pheA (b2599); inhibited by (S)-2-hydroxyglutarate, prephenate (competitive), citrate (competitive), L-phenylalanine (allosteric), 2,4,6-trinitrobenzene sulfonate; located in cytosol
   enzyme: chorismate mutase [Bacillus subtilis], encoded by aroA
   enzyme: chorismate mutase [Bacillus subtilis], encoded by aroH; located in cytosol
11. prephenate + a reduced unknown electron carrier => dehydroprephenate + an oxidized unknown electron carrier (RXN-11721)
   no enzyme is linked to this step in the database
12. H+ + dehydroprephenate => 3-(cyclohexa-1,3-dien-1-yl)-2-oxopropanoate + CO2 + H2O (RXN-11722)
   enzyme: dehydroprephenate dehydratase, gene not recorded (protein dehydroprephenate dehydratase (decarboxylating))
   enzyme: dehydroprephenate dehydratase [Salinispora tropica], encoded by salX
13. 3-(cyclohexa-1,3-dien-1-yl)-2-oxopropanoate + a reduced unknown electron carrier => 3-[(1S)-cyclohex-3-en-1-yl)]-2-oxopropanoate + an oxidized unknown electron carrier (RXN-11723)
   enzyme: 3-(cyclohexa-1,3-dien-1-yl)-2-oxopropanoate reductase, gene not recorded
14. 3-[(1S)-cyclohex-3-en-1-yl)]-2-oxopropanoate + an aminated amino group donor <=> L-3-cyclohex-2'-enylalanine + a deaminated amino group donor (EC 2.6.1.-; RXN-11724)
   enzyme: 3-[(1S)-cyclohex-3-en-1-yl)]-2-oxopropanoate aminotransferase, gene not recorded
   enzyme: 3-[(1S)-cyclohex-3-en-1-yl)]-2-oxopropanoate aminotransferase [Salinispora tropica], encoded by salW
15. acetyl-CoA + chloroethylmalonyl-CoA + L-3-cyclohex-2'-enylalanine + an oxidized unknown electron carrier + H+ => salinosporamide A + 2 coenzyme A + CO2 + a reduced unknown electron carrier (EC 2.3.1.-; RXN-11725)
   enzyme: salinosporamide A polyketide synthase [Salinispora tropica], encoded by salA (B0L7F7) + salB (B0L7F8)
   follows step 9

Genes (20): salL, salT, salN, salM, salH, salQ, salS, salG, AtCM2, Strop_3818, tyrA, AtCM1, CM3, pheA, aroA, aroH, salX, salW, salA, salB

Identifier: PWY-6627
Pathway class: Polyketide Biosynthesis
Expected taxonomic range: Actinobacteria
